Acetylacetone degradation: steps and enzymes across species

Class: Xenobiotic degradation. Curated in 1 organisms.

Members:
- Acetylacetone-cleaving enzyme (EC 1.13.11.50), 1 protein: acetylacetone + O2 = methylglyoxal + acetate + H(+)
